Osteosarcoma and Metastasis
Osteosarcoma and Metastasis. Gaohong Sheng, et al. Front Oncol. 2021;11:780264. PMC8702962, F4

Metabolic reprogramming during OS metastasis. MPT promotes Warburg effect in OS cells by suppressing mitochondrial function. The serum metabolic profile of lung metastasis shows lowered carbohydrate and amino acid metabolism but an elevated lipid metabolism. YB-1 contributes to metastasis by translational activation of EMT and HIF-1α, which then induces CXCR4 expression. Cyr61 enhances the metastatic potential of OS cells through multiple signaling pathways, including PI-3K/Akt/GSK3β, IGF1/IGFR, and angiogenesis-associated signaling (increased VEGF, FGF2, PECAM and reduced TSP-1, SPARC). WWOX maintains mitochondrial respiration and inhibits Warburg effect by physical interaction with HIF-1α. WWOX also suppresses c-Jun activity by physical association while CDH4 overexpression activates c-Jun via the JNK pathway. AP-1 is a transcriptional complex, mainly composed of c-Jun and c-Fos, which promotes metastatic potential by upregulating several downstream effectors, including FGFR1, podoplanin, and TGFβ. The dotted lines indicate the mechanistic study is performed in melanoma cells, that is, HIF-1α interacts with AP-1, which then binds to AP-1-binding motif within the Cyr61 promoter and induces Cyr61 expression. MPT, mitochondrial permeability transition; YB-1, Y-box binding protein 1; EMT, epithelial-to-mesenchymal transition; Cyr61, cysteine-rich protein 61; IGF-1, insulin-like growth factor 1; FGF2, fibroblast growth factor 2; PECAM, platelet endothelial cell adhesion molecule; TSP-1, thrombospondin-1; SPARC, secreted protein acidic and rich in cysteine; WWOX, WW domain-containing oxidoreductase; CDH4, cadherin-4; AP-1, activating protein-1; FGFR1, fibroblast growth factor receptor 1.

Text mining of the figure suggests these Homo sapiens genes: GSK3B, IGF1, CXCR4, RUNX2, SPARC, FGF2, CDH4, WWOX, FGFR1
